Characterised fungal biosynthetic genes: beticolin 1 (FunBGCs)

Organism: Cercospora sp. JNU001

Genes, in cluster order
- BTG5 (WAU16865.1): cytochrome P450 monooxygenase BTG5

References: PMID 35862137